Styrene (cpd04358) in ModelSEED biochemistry

formula C8H8, charge 0, mass 104.0; SMILES C=Cc1ccccc1; InChIKey PPBRXRYQALVLMV-UHFFFAOYSA-N

Synonyms: Phenylethylene; Styren; Styrol; ethenylbenzene; phenylethene; vinylbenzene

KEGG C07083; MetaCyc CPD-1092; ChEBI 27452

Formed in:
- Ethylenzene <=> 2 H+ + Styrene (rxn03724, EC 1.14.12.12)
- H2O + NADP + Styrene oxide => NADPH + O2 + FAD + H+ + Styrene (rxn03784, EC 1.14.13.-)
- 3-Isochromanone => CO2 + Styrene (rxn03828)
- H+ + (E)-Cinnamate => CO2 + Styrene (rxn24574, EC 4.1.1.-)
- H2O + NADP + FADH2 + Styrene oxide => NADPH + O2 + 3 ADP + FAD + Styrene (rxn31705, EC 1.14.13.-)
Consumed in:
- NADH + O2 + H+ + Styrene => NAD + Styrene cis-glycol (rxn03717, EC 1.14.12.-)
- NADPH + O2 + FAD + 3 H+ + Styrene => H2O + NADP + FADH2 + Styrene oxide (rxn06921, EC 1.14.13.-)
- O2 + FADH2 + Styrene => H2O + FAD + (S)-2-phenyloxirane (rxn23163, EC 1.14.14.11)
- NADH + O2 + H+ + Styrene => H2O + NAD + (R)-2-phenyloxirane (rxn45017)